Pathway figure: Key features of the proposed PQQ biosynthetic pathway and the newly proposed mycofactocin pathway
Paper: Biogenesis of the peptide-derived redox cofactor PQQ. Wen Zhu, et al. Curr Opin Chem Biol. ;59:93-103. PMC7736144, F4

Caption: A. The production of one molecule of PQQ requires the participation of at least six proteins, five equivalents of O2, one equivalent of SAM and the participation of an electron donor system to initiate the reductive SAM cleavage. B. The newly proposed redox cofactor mycofactocin (MFT) biosynthetic pathway shares high similarity to PQQ biogenesis. [,] In the proposed pathway, MftA, a short peptide, is modified by radical SAM enzyme, MftC, in the presence of a chaperone, MftB. The modified MftA is hydrolyzed by protease, MftE, followed by oxidative deamination and glycosylation. The mature MFT contains a presumed redox-active MFT core that can be reduced to MFTH2.[]
